Systematically Studying Kinase Inhibitor Induced Signaling Network Signatures by Integrating Both Therapeutic and Side Effects
Systematically Studying Kinase Inhibitor Induced Signaling Network Signatures by Integrating Both Therapeutic and Side Effects. Hongwei Shao, et al. PLoS One. 2013;8(12):e80832. PMC3855094, F7

. PC9 cell line specific pathway.

Possible Homo sapiens genes, matched automatically to the figure's text: ALK, EGFR, FGFR1, SRC, ITK, LCK, STAT3, BRAF, CDC25C, WEE1, CDK4, CDK1, CDK2
